A human gene variant entry

Variations
translocation t(12;16)(q13;p11); COSF: 300 297 302

Networks
Transcription (cancer) (nt06240)

Diseases
Myxoid liposarcoma (H00049)

The variant described above: FUS-DDIT3 fusion
KEGG variant 1649v1, Homo sapiens
Type: 
Gene: DDIT3  DNA damage-inducible transcript 3 protein isoform 2

References
Helman LJ and Meltzer P. Mechanisms of sarcoma development. Nat Rev Cancer 3:685-94 (2003) doi:10.1038/nrc1168
Thway K. Pathology of soft tissue sarcomas. Clin Oncol (R Coll Radiol) 21:695-705 (2009) doi:10.1016/j.clon.2009.07.016
